Distinct cation gradients power cholesterol transport at different key points in the Hedgehog signaling pathway
Distinct cation gradients power cholesterol transport at different key points in the Hedgehog signaling pathway. Kostadin Petrov, et al. Dev Cell. ;55(3):314-327.e7. PMC7658045, F7

RND-catalyzed cholesterol transport in the Hh pathway(A) Schematic of the prototypical prokaryotic H+-powered RND transporter, E.coli AcrB.(B) DISP1 functions as a Na+-powered antiporter, transporting cholesterylated SHH from the outer leaflet of the plasma membrane and handing it off to extracellular SCUBE2.(C, D) Two possible modes of K+-powered cholesterol transport by PTCH1. In (C), PTCH1 moves cholesterol between the two leaflets of the membrane, making it unavailable for SMO activation. In (D), PTCH1 transports cholesterol from SMO to the membrane, thus catalyzing SMO deactivation.

Candidate Homo sapiens genes, from OCR of the figure and alias matching: SMO, PTCH1, SHH, SCUBE2, DISP1
Candidate Mus musculus genes, from OCR of the figure and alias matching: Smo, Ptch1, Shh, Scube2, Disp1
